Caption: Cellular signaling pathways that control normal hematopoiesis and apoptosis. Molecules participating in these pathways could be used as therapy targets in leukemias. Jak/Stat pathway is very important in leukemias, since disorders of its function lead to malignancies, for example, chromosomal translocation TEL-Jak2. It participates in apoptosis regulation with various ways, for instance some Stats (2 and 3) are the mediators of the antiapoptotic effects of cytokines, like IL-6 and IL-2. RTKs are membrane-bound enzymes that phosphorylate and activate several signaling proteins. Example of this receptor is the FLT3R and mutations of the FLT3 gene have been reported in some cases of AML. Other molecules like ERKs and Akt are involved in apoptosis through suppressing bad mediated apoptosis. Jak: Janus kinase. STAT: signal transducer and activator of transcription. MEKs: MAPK kinases. MAPK: mitogen-activated protein kinase. ERKs: extracellular signal-regulated kinases. RTK: receptor tyrosine kinase. PKC: protein kinase C. FLT3R: FMS-like tyrosine kinase 3 receptor. Akt: protein kinase B (PKB). PIK3: phosphatidylinositol 3-kinase. IkB: inhibitor of nuclear factor kB. NF-κB: nuclear factor kB.
Paper: The Role of BCL2 Family of Apoptosis Regulator Proteins in Acute and Chronic Leukemias. Flora Tzifi, et al. Adv Hematol. 2012;2012:524308. PMC3173728, F2
Pathway figure: Cellular signaling pathways that control normal hematopoiesis and apoptosis
